L-methionine biosynthesis I in Acinetobacter baylyi ADP1
Subsystem of OptFlux repository model iAbaylyiV4, a genome-scale metabolic model of Acinetobacter baylyi ADP1. It holds 1 reaction and 1 gene.
The model file names no subsystems; reactions are grouped by the subsystem or pathway that their identifiers have in BiGG, VMH, KEGG or MetaCyc, so a group may be only a fragment of its pathway.

1. 5-methyltetrahydropteroyltriglutamate--homocysteine s-methyltransferase (HOMOCYSMET-RXN)
   5-methyltetrahydropteroyltri-l-glutamate + homocysteine → l-methionine + tetrahydropteroyltri-l-glutamate  (cytosol)
   Genes: ACIAD_RS15930 [ACIAD3523]